Thermodynamics of the reactions of galactokinase (EC 2.7.1.6), NIST TECRDB

ATP(aq) + D-galactose(aq) = ADP(aq) + D-galactose 1-phosphate(aq)
  Atkinson M.R.; Burton R.M.; Morton R.K.; Biochem. J.; 78 813 (1961). Method: electrophoresis and enzymatic assay. Buffer: HCl + NaOH.
  - K' 24, T 298.15 K, pH 7, pMg 2, rating A
  - K' 26, T 298.15 K, pH 7, pMg 1.6, rating A